MNXR144808: Unbranched, N-acetyl-D-glucosamine lipoteichoic acid synthesis

Reaction: Unbranched, N-acetyl-D-glucosamine lipoteichoic acid (MNXM22369) = 3.55e-05 Myristoyllipoteichoic acid (n=24), linked, N-acetyl-D-glucosamine (MNXM8894) + 3.53e-05 Palmitoyllipoteichoic acid (n=24), linked, N-acetyl-D-glucosamine (MNXM8989) + 3.51e-05 Stearoyllipoteichoic acid (n=24), linked, N-acetyl-D-glucosamine (MNXM9122)
Not balanced or not checked.
Compounds:
- Unbranched, N-acetyl-D-glucosamine lipoteichoic acid (MNXM22369; seedM:cpd16685)
- Myristoyllipoteichoic acid (n=24), linked, N-acetyl-D-glucosamine (MNXM8894; seedM:cpd15765)
- Palmitoyllipoteichoic acid (n=24), linked, N-acetyl-D-glucosamine (MNXM8989; seedM:cpd15764)
- Stearoyllipoteichoic acid (n=24), linked, N-acetyl-D-glucosamine (MNXM9122; seedM:cpd15766)

The same reaction in each source database:
- ModelSEED rxn12477 (Unbranched, N-acetyl-D-glucosamine lipoteichoic acid synthesis): 3.53e-05 Palmitoyllipoteichoic acid (n=24), linked, N-acetyl-D-glucosamine + 3.55e-05 Myristoyllipoteichoic acid (n=24), linked, N-acetyl-D-glucosamine + 3.51e-05 Stearoyllipoteichoic acid (n=24), linked, N-acetyl-D-glucosamine = Unbranched, N-acetyl-D-glucosamine lipoteichoic acid
